EC 1.1.1.127: 2-dehydro-3-deoxy-D-gluconate 5-dehydrogenase (BRENDA)
Reaction: 2-dehydro-3-deoxy-D-gluconate + NAD+ = (4S)-4,6-dihydroxy-2,5-dioxohexanoate + NADH + H+
Class: Oxidoreductases > Acting on the CH-OH group of donors > With NAD+ or NADP+ as acceptor
Synonyms: 2-dehydro-3-deoxy-D-gluconate 5-dehydrogenase, 2-keto-3-deoxy-D-gluconate (3-deoxy-D-glycero-2,5-hexodiulosonic acid) dehydrogenase, 2-keto-3-deoxy-D-gluconate dehydrogenase, 2-keto-3-deoxygluconate (nicotinamide adenine dinucleotide (phosphate)) dehydrogenase, 2-keto-3-deoxygluconate 5-dehydrogenase, KduD
KEGG pathways: Pentose and glucuronate interconversions
MetaCyc pathways: 3,6-anhydro-alpha-L-galactopyranose degradation; 4-deoxy-L-threo-hex-4-enopyranuronate degradation
BRENDA pathways: sulfated glycosaminoglycan metabolism

Protein in Dickeya chrysanthemi: studied in [Condemine 1984]
Natural substrates and products in Dickeya chrysanthemi: 2-dehydro-3-deoxy-D-gluconate + NAD+ <=> (4S)-4,6-dihydroxy-2,5-dioxohexanoate + NADH (involved in pectinolysis by some phytopathogenic bacteria) [Condemine 1984]
Substrates and products in Dickeya chrysanthemi: pyruvate + NAD+ -> ? + NADH (10% of the activity compared to 2-dehydro-3-deoxy-D-gluconate) [Condemine 1984]
Cofactors in Dickeya chrysanthemi: NAD+ [Condemine 1984]; NADH [Condemine 1984]; NADP+ (53% lower activity than with NAD+) [Condemine 1984]; NADPH (62% lower activity than with NADH) [Condemine 1984]
Metals and ions in Dickeya chrysanthemi: Ca2+ (20% activation at 1 mM) [Condemine 1984]
Inhibitors (-) in Dickeya chrysanthemi: Ag+ (72% inhibition at 0.01 mM) [Condemine 1984]; ATP (30% inhibition for both reduction and oxidation reaction at 1 mM) [Condemine 1984]; p-chloromercuribenzoate (50% inhibition at 0.02 mM) [Condemine 1984]
KM in Dickeya chrysanthemi: 0.03 mM for NADH [Condemine 1984]; 0.34 mM for (4S)-4,6-dihydroxy-2,5-dioxohexanoate [Condemine 1984]; 0.4 mM for NAD+ [Condemine 1984]; 7.7 mM for 2-dehydro-3-deoxy-D-gluconate [Condemine 1984]
Specific activity in Dickeya chrysanthemi: 39 µmol/min/mg [Condemine 1984]
Source tissue in Dickeya chrysanthemi: cell culture [Condemine 1984]
pH optimum in Dickeya chrysanthemi: 7-7.5 (reduction reaction) [Condemine 1984]; 10 (oxidation reaction) [Condemine 1984]
Temperature optimum in Dickeya chrysanthemi: 45 °C [Condemine 1984]
Thermal stability in Dickeya chrysanthemi: 20 °C (stable for 15 h) [Condemine 1984]; 46 °C (half-life: 10 min, NADH increases thermal stability) [Condemine 1984]
Storage in Dickeya chrysanthemi: -20°C, 2 mM DTT, 6 months [Condemine 1984]
Purification in Dickeya chrysanthemi: to homogeneity, 2step chromatography [Condemine 1984]

Protein in Pectobacterium carotovorum subsp. carotovorum: studied in [Takase 2016]
Natural substrates and products in Pectobacterium carotovorum subsp. carotovorum: 2,5-didehydro-3-deoxy-D-gluconate + NADH + H+ -> 2-dehydro-3-deoxy-D-gluconate + NAD+ [Takase 2016]; 2,5-didehydro-3-deoxy-D-gluconate + NADPH + H+ -> 2-dehydro-3-deoxy-D-gluconate + NADP+ [Takase 2016]
Cofactors in Pectobacterium carotovorum subsp. carotovorum: NADH (the enzyme utilizes both NADH and NADPH) [Takase 2016]; NADPH (the enzyme utilizes both NADH and NADPH) [Takase 2016]
KM in Pectobacterium carotovorum subsp. carotovorum: 0.0021 mM for NADH (at pH 7.2 and 45°C) [Takase 2016]; 0.005 mM for NADPH (at pH 7.2 and 45°C) [Takase 2016]
kcat in Pectobacterium carotovorum subsp. carotovorum: 0.021 s-1 for NADPH (at pH 7.2 and 45°C) [Takase 2016]; 0.024 s-1 for NADH (at pH 7.2 and 45°C) [Takase 2016]
Subunits in Pectobacterium carotovorum subsp. carotovorum: homotetramer (4 * 25000, SDS-PAGE) [Takase 2016]
Molecular weight in Pectobacterium carotovorum subsp. carotovorum: 25000 Da (4 * 25000, SDS-PAGE) [Takase 2016]; 90000 Da (gel filtration) [Takase 2016]
pH optimum in Pectobacterium carotovorum subsp. carotovorum: 7.2 [Takase 2016]
Temperature optimum in Pectobacterium carotovorum subsp. carotovorum: 45 °C [Takase 2016]
Thermal stability in Pectobacterium carotovorum subsp. carotovorum: 40 °C (the enzyme shows more than 70% activity at 40°C for 5 min) [Takase 2016]
Crystal structure in Pectobacterium carotovorum subsp. carotovorum: in complex with NAD+, hanging drop vapor diffusion method, using 5% (w/v) polyethylene glycol 4000, and 10% (v/v) isopropanol [Takase 2016]
Cloning in Pectobacterium carotovorum subsp. carotovorum: expressed in Escherichia coli BL21(DE3) cells [Takase 2016]
Purification in Pectobacterium carotovorum subsp. carotovorum: Toyopearl DEAE-650 M column chromatography, Toyopearl butyl-650 M column chromatography, Q-Sepharose column chromatography, and Superdex 200 pg gel filtration [Takase 2016]
Names used in Pectobacterium carotovorum subsp. carotovorum: 2-dehydro-3-deoxy-D-gluconate 5-dehydrogenase [Takase 2016]; 2-keto-3-deoxy-D-gluconate dehydrogenase [Takase 2016]; KduD [Takase 2016]

Protein in Pseudomonas sp.: studied in [Preiss 1963]
Natural substrates and products in Pseudomonas sp.: 2-dehydro-3-deoxy-D-gluconate + NAD+ => (4S)-4,6-dihydroxy-2,5-dioxohexanoate + NADH (irreversible at pH 7.0) [Preiss 1963]
Cofactors in Pseudomonas sp.: NAD+ [Preiss 1963]; NADP+ [Preiss 1963]
Specific activity in Pseudomonas sp.: 19.5 µmol/min/mg [Preiss 1963]
Source tissue in Pseudomonas sp.: cell culture [Preiss 1963]
pH optimum in Pseudomonas sp.: 7-8 [Preiss 1963]
Stability in Pseudomonas sp.: 1 mM NAD+ or NADP+ increase stability [Preiss 1963]
Storage in Pseudomonas sp.: 0-3°C, 1 mM NAD+ or NADP+, 50-67% retaining activity after 5 weeks [Preiss 1963]
Purification in Pseudomonas sp.: partial [Preiss 1963]

References:
[Condemine 1984] Condemine, G.; Hugouvieux-Cotte-Pattat, N.; Robert-Baudouy, J. An enzyme in the pectinolytic pathway of Erwinia chrysanthemi: 2-Keto-3-deoxygluconate oxidoreductase (1984), J. Gen. Microbiol., 130, 2839-2844.
[Preiss 1963] Preiss, J.; Ashwell, G. Polygalacturonic acid metabolism in bacteria. II. Formation and metabolism of 3-deoxy-D-glycero-2,5-hexodiulosonic acid (1963), J. Biol. Chem., 238, 1577-1583.
[Takase 2016] Takase, R.; Maruyama, Y.; Oiki, S.; Mikami, B.; Murata, K.; Hashimoto, W. Structural determinants in bacterial 2-keto-3-deoxy-D-gluconate dehydrogenase KduD for dual-coenzyme specificity (2016), Proteins, 84, 934-947.